Curated chemical-gene interactions, Comparative Toxicogenomics Database
Organism: Danio rerio

Interactions in context:
- the compound inhibits the reaction [[6-fluorotestosterone co-treated with Norgestrel] binds to and results in increased activity of AR protein] (PMID 33049310)
- the compound binds to and results in increased activity of ESR2A protein (PMID 33049310)
- the compound binds to and results in increased activity of ESR2B protein (PMID 33049310)

Compound: triticonazole (MeSH C412303)
